Organism: Homo sapiens

Ligands in cell-cell communication lists:
1. CNTF (Ciliary neurotrophic factor): listed by OmniPath ligrecextra; PMID 1281789
2. IL6 (Interleukin-6): listed by OmniPath ligrecextra; PMID 14557255, 12829785, 3136546

Receptor: A0A087WTB5